Organism: Homo sapiens
Source: Surfaceome, functional category of intercellular communication
Parent category: transporter

Members (1):
- SLC31A1

Category: slc31